ATP-independent RNA helicase dbpA (dbpA, PA0455)

Organism: Pseudomonas aeruginosa PAO1
Location: Cytoplasm (Probable)
General function: Replication, recombination and repair
Specific function: Has a helix-destabilizing activity, which is not coupled to the ATPase activity. Can unwind the 23S rRNA as well as 16S rRNA. Exhibits an RNA-dependent ATPase activity, specifically stimulated by bacterial 23S rRNA. Could play a major role in ribosome assembly, specifically in the assembly process of the active center of 50S ribosomal subunits

Metabolites:
Adenosine triphosphate; ADP; Inorganic phosphate; Water

Gene Ontology:
Function: adenyl nucleotide binding; adenyl ribonucleotide binding; ATP binding; ATP-dependent helicase activity; ATPase activity; ATPase activity, coupled; binding; catalytic activity; helicase activity; hydrolase activity; hydrolase activity, acting on acid anhydrides; hydrolase activity, acting on acid anhydrides, in phosphorus-containing anhydrides; nucleic acid binding; nucleoside binding; nucleoside-triphosphatase activity; purine nucleoside binding; pyrophosphatase activity